MNXR203620: reaction in the MetaNetX namespace

Reaction: 2 diphosphate + cyclo(N(8)-(alpha,alpha-dimethylallyl)-L-Trp-6a-(alpha,alpha-dimethylallyl)-L-Trp) = 2 dimethylallyl diphosphate + cyclo(L-Trp-L-Trp)
Mass and charge balanced.

The same reaction in each source database:
- Rhea 82695: cyclo(L-Trp-L-Trp) + 2 dimethylallyl diphosphate = cyclo(N(8)-(alpha,alpha-dimethylallyl)-L-Trp-6a-(alpha,alpha-dimethylallyl)-L-Trp) + 2 diphosphate
